ORMDL3
Organism: Homo sapiens

Complexes listed under this subunit:
ORMDL3-SPTLC1 complex: SPTLC1, ORMDL3 [CORUM, Compleat; PMID 20182505]
SPTLC1 x2, SPTLC2 x2, ORMDL3 x2, SPTSSA x2 [PDB; PDB:7yj2, PDB:7yj1, PDB:7k0o, PDB:7k0n, PDB:7cqk, PDB:7k0q, PDB:6m4n, PDB:7k0m]